# Putative electron transfer flavoprotein (Protein FixA, fixA, UniProt P60566)

Organism: Escherichia coli K-12

## Function
Required for anaerobic carnitine reduction. May bring reductant to CaiA.

## Reactions it takes part in
FixA protein => Putative electron transfer flavoprotein